Organism: Saccharomyces cerevisiae S288C
Source: CYC2008 curated catalogue

Subunits:
- HOP1
- RED1
- ZIP1
- ZIP2

Method: Two-hybrid
References: PMID 10958662

Complex: Synaptonemal complex (SC)